Ndufs5 (MGI:MGI:1890889)
Organism: Mus musculus
Type: Gene Ontology causal activity model

Annotated activities:
- Ndufs5 has no recorded molecular function [GO_REF:0000015]
Other statements:
- Ndufs5 (located in mitochondrion (part of brain)) [PMID 14651853]
- Ndufs5 (located in mitochondrion (part of heart)) [PMID 14651853]
- Ndufs5 (located in mitochondrion (part of liver)) [PMID 14651853]
- Ndufs5 (located in mitochondrion (part of metanephros)) [PMID 14651853]
- Ndufs5 (located in mitochondrion) [PMID 18614015]